SYS1 (SGD:S000003541)
Organism: Saccharomyces cerevisiae S288C
Type: Gene Ontology causal activity model

Annotated activities:
- SYS1 acts in Golgi to plasma membrane protein transport [PMID 16926193]
- SYS1 acts in Golgi to endosome transport [PMID 8923208]
- SYS1 acts in protein localization to Golgi apparatus [PMID 15077113]
- SYS1 has no recorded molecular function [GO_REF:0000015]
Other statements:
- SYS1 (located in Golgi membrane) [PMID 11726510]
- SYS1 (located in trans-Golgi network) [PMID 15077113]